# The Putative Phage Spanin 13 (Spanin13) Family (TC 1.M.13)

Transporter Classification Database family. Class 1: Channels/Pores; subclass 1.M: .

The Putative Phage Spanin 13 (Spanin13) Family This family was previously given the TC#s 1.M.3.1.9 - 19. They are now given TC#s 1.M.13.1.1 -10 + 1.M.13.2.1-4 amd 1.M.13.3.1- 1.M.13.3.4. Subfamily 1.M.13.2 has been added which is distantly related to 1.M.13.1 and may be even more distantly related to family 1.M.1. It is therefore considered a member of the Spanin Superfamily.